Type: synthetic organic

Targets:
ret proto-oncogene [RET] (inhibitor, inhibition; pIC50 10.0; human; PMID 40920215)
ret proto-oncogene [RET] (inhibitor, inhibition; pIC50 9.9; human; PMID 40920215)

Ligand: APS03118